EC 4.2.3.25: S-linalool synthase (BRENDA)
Reaction: geranyl diphosphate + H2O = (3S)-linalool + diphosphate
Class: Lyases > Carbon-oxygen lyases > Acting on phosphates
Synonyms: (-)-linalool synthase, (S)-linalool synthase, FaNES, linalool synthase, linalool/nerolidol synthase, LIS, LIS1, LIS2, More, S-linalool synthase, S-LIS, Tps-5073L4
KEGG pathways: Biosynthesis of secondary metabolites; Monoterpenoid biosynthesis; Sesquiterpenoid and triterpenoid biosynthesis
MetaCyc pathways: (3E)-4,8-dimethylnona-1,3,7-triene biosynthesis I; (3R)-linalool biosynthesis; (3S)-linalool biosynthesis; linalool biosynthesis I

Protein:
- Clarkia breweri, Clarkia concinna, Oenothera californica subsp. arizonica, no activity in Petunia hybrida, Cereus peruvianus, Fragaria x ananassa, Picea sitchensis, Fragaria sp., Lavandula angustifolia, Streptomyces clavuligerus, Streptomyces clavuligerus ATCC 27064, Actinidia arguta [Pichersky 1995, Cseke 1998, Luecker 2001, Pichersky 1994, Lewinsohn 2001, Sitrit 2004, Hernandez 2007, Byun-McKay 2006, Yang 2008, Lane 2010, Karuppiah 2017, Deng 2016]
- cultivar CCRI12; Gossypium hirsutum [Huang 2018]
- cultivar Golden; Carica papaya [Gomes 2016]
- cv. Muscat de Frontignan; Vitis vinifera [de Billerbeck 2005]
- A0A2P6Q377, A0A2R3ZE38 (A0A2P6Q377: cultivars the McCartney rose and Lady Hillingdon; A0A2R3ZE38: cultivarsthe McCartney rosE and Lady Hillingdon); Rosa chinensis [Magnard 2018]
- D4N3A0; Actinidia arguta [Chen 2010]
- D4N3A1; Actinidia polygama [Chen 2010]
- LIS (Q96376); Clarkia breweri [Cseke 1998, Dudareva 1996, Herrero 2008]
- Tps-5031L19 (C0KWV3), Tps-5073L4 (C0KWV5), Tps-5042L13 (C0KWV7); Perilla frutescens var. hirtella [Masumoto 2010]
- Tps-5073L4 (C0KWV5); Perilla frutescens var. hirtella [Sato-Masumoto 2014]

Reaction and mechanism:
- geranyl diphosphate + H2O = (3S)-linalool + diphosphate (reaction mechanism); Clarkia breweri [Pichersky 1995]

Natural substrates and products:
- Clarkia concinna is a non-scented species but does express linalool synthase at a low level; Clarkia concinna [Cseke 1998]
- geranyl diphosphate + H2O -> (3S)-linalool + diphosphate; Clarkia breweri, Oenothera californica subsp. arizonica, Fragaria x ananassa, Streptomyces clavuligerus, Streptomyces clavuligerus ATCC 27064, Carica papaya, Actinidia arguta, Gossypium hirsutum, Rosa chinensis [Pichersky 1995, Cseke 1998, Dudareva 1996, Pichersky 1994, Hernandez 2007, Karuppiah 2017, Gomes 2016, Deng 2016, Huang 2018, Magnard 2018]
- geranyl diphosphate + H2O -> (3S)-linalool + diphosphate (enantio-specific reaction, the enzyme plays a pivotal role in production of flavor and aroma of ripe cactus fruits; product: product identification); Cereus peruvianus [Sitrit 2004]
- geranyl diphosphate + H2O -> (3S)-linalool + diphosphate (enantio-specific reaction, the enzyme plays a pivotal role in production of flavor of ripe grape berries, production of free and bound S-linalool; product: product identification); Vitis vinifera [de Billerbeck 2005]
- geranyl diphosphate + H2O -> (3S)-linalool + diphosphate (recombinant enzyme in transgenic Petunia hybrida plants; product: product identification); Clarkia breweri [Luecker 2001]
- geranyl diphosphate + H2O -> (3S)-linalool + diphosphate (wild-type enzyme in Clarkia breweri and recombinant enzyme in transgenic Lycopersicon esculentum plants, the enzyme is involved in the terpenoid pathway, overview); Clarkia breweri [Lewinsohn 2001]
- geranyl diphosphate + H2O -> 3,7-dimethyl-1,6-octadien-3-ol + diphosphate (product: linalool is a C10 monoterpene volatile present in the floral fragrance of diverse plant families); Fragaria sp. [Yang 2008]
- geranyl diphosphate + H2O -> S-linalool + diphosphate (isoprenoid pathway); Clarkia breweri [Herrero 2008]

Substrates and products:
- no activity with (R)-linalyl diphosphate; Clarkia breweri [Pichersky 1995]
- spontaneous enzyme-independent formation of racemic linalool from geranyl diphosphate in presence of Fe2+; Cereus peruvianus [Sitrit 2004]
- (2E,6E)-farnesyl diphosphate + H2O -> trans-nerolidol + diphosphate; Streptomyces clavuligerus, Streptomyces clavuligerus ATCC 27064 [Karuppiah 2017]
- (S)-linalyl diphosphate + H2O -> (3S)-linalool + diphosphate (low activity, 15% of the maximal activity with geranyl diphosphate); Clarkia breweri [Pichersky 1995]
- 2-fluorogeranyl diphosphate + H2O -> ?; Streptomyces clavuligerus, Streptomyces clavuligerus ATCC 27064 [Karuppiah 2017]
- 2-fluoroneryl diphosphate + H2O -> ?; Streptomyces clavuligerus, Streptomyces clavuligerus ATCC 27064 [Karuppiah 2017]
- farnesyl diphosphate -> nerolidol + diphosphate; Fragaria x ananassa [Hernandez 2007]
- geranyl diphosphate + H2O -> (3S)-linalool + diphosphate; Actinidia arguta, Actinidia polygama, Perilla frutescens var. hirtella, Lavandula angustifolia [Chen 2010, Masumoto 2010, Lane 2010]
- geranyl diphosphate + H2O -> (3S)-linalool + diphosphate (enantio-specific reaction); Clarkia breweri [Lewinsohn 2001]
- geranyl diphosphate + H2O -> (3S)-linalool + diphosphate (enantio-specific reaction, 85% optical puritiy of S-linalool; product: product identification); Cereus peruvianus [Sitrit 2004]
- geranyl diphosphate + H2O -> (3S)-linalool + diphosphate (enantio-specific reaction; product: product identification); Vitis vinifera [de Billerbeck 2005]
- geranyl diphosphate + H2O -> (3S)-linalool + diphosphate (enantiospecific reaction; product: product identification); Clarkia breweri [Pichersky 1995]
- geranyl diphosphate + H2O -> (3S)-linalool + diphosphate (recombinant enzyme from transgenic Petunia hybrida plants; product: product identification); Clarkia breweri [Luecker 2001]

Metals and ions:
- divalent cation is required for activity, no activity with Cu2+, Co2+, and Ca2+, in presence of Fe2+ spontaneous enzyme-independent formation of racemic linalool from geranyl diphosphate occurs; Cereus peruvianus [Sitrit 2004]
- no activity with Cu2+, Zn2+, Ca2+, Co2+; Clarkia breweri [Pichersky 1995]
- Mg2+; Clarkia breweri, Cereus peruvianus, Perilla frutescens var. hirtella [Luecker 2001, Pichersky 1994, Sitrit 2004, Masumoto 2010]
- Mg2+ (Mg2+ or Mn2+ required); Actinidia arguta, Actinidia polygama [Chen 2010]
- Mg2+ (contains 3 Mg2+ ions); Streptomyces clavuligerus [Karuppiah 2017]
- Mg2+ (half as effective as Mn2+); Clarkia breweri [Pichersky 1995]
- Mn2+; Clarkia breweri, Perilla frutescens var. hirtella [Luecker 2001, Pichersky 1994, Masumoto 2010]
- Mn2+ (Mg2+ or Mn2+ required); Actinidia arguta, Actinidia polygama [Chen 2010]
- Mn2+ (absolutely required for activity, preferred divalent cation); Clarkia breweri [Pichersky 1995]
- Mn2+ (preferred cation); Cereus peruvianus [Sitrit 2004]

Activators (+):
- DTT; Clarkia breweri, Cereus peruvianus [Luecker 2001, Sitrit 2004]
- DTT (required for stability); Clarkia breweri [Pichersky 1995]
- insect herbivory; Fragaria sp. [Yang 2008]
- methyl jasmonate (induction of expression under the control of a wound-inducible promoter in Arapidopsis thaliana); Fragaria sp. [Yang 2008]

Inhibitors (-):
- no effects by 0.1% w/v Triton X-100; Clarkia breweri [Pichersky 1995]
- SDS (leads to complete loss of activity at about 0.1%); Clarkia breweri [Pichersky 1995]

KM:
- 0.0009 mM for geranyl diphosphate (pH 7.4, 20°C); Clarkia breweri [Pichersky 1995]
- 0.0021 mM for geranyl diphosphate (25 mM Mg2+); Actinidia arguta [Chen 2010]
- 0.0026 mM for geranyl diphosphate (25 mM Mg2+); Actinidia polygama [Chen 2010]
- 0.0056 mM for Mn2+ (cofactor Mn2+, pH 6.6, 30°C); Cereus peruvianus [Sitrit 2004]
- 0.018 mM for geranyl diphosphate (pH 6.6, 30°C); Cereus peruvianus [Sitrit 2004]
- 0.0266 mM for Mn2+ (cofactor Mn2+, substrate 0.05 mM geranyl diphosphate); Actinidia polygama [Chen 2010]
- 0.0282 mM for Mn2+ (cofactor Mn2+, substrate 0.05 mM geranyl diphosphate); Actinidia arguta [Chen 2010]
- 0.045 mM for Mn2+ (cofactor Mn2+, pH 7.4, 20°C); Clarkia breweri [Pichersky 1995]
- 0.06 mM for Mg2+ (cofactor Mg2+, pH 6.6, 30°C); Cereus peruvianus [Sitrit 2004]
- 0.33 mM for Mg2+ (cofactor Mg2+, pH 7.4, 20°C); Clarkia breweri [Pichersky 1995]
- 0.346 mM for Mg2+ (cofactor Mg2+, substrate 0.05 mM geranyl diphosphate); Actinidia arguta [Chen 2010]
- 0.891 mM for Mg2+ (cofactor Mg2+, substrate 0.05 mM geranyl diphosphate); Actinidia polygama [Chen 2010]

kcat:
- 0.014 s-1 for geranyl diphosphate; Actinidia polygama [Chen 2010]
- 0.044 s-1 for geranyl diphosphate; Actinidia arguta [Chen 2010]

kcat/KM:
- 21 mM-1 s-1 for geranyl diphosphate; Actinidia arguta [Chen 2010]
- 5.6 mM-1 s-1 for geranyl diphosphate; Actinidia polygama [Chen 2010]

Specific activity:
- microgramm emitted linalool per g fresh weight; Clarkia breweri [Pichersky 1994]
- the transformant strain with the linalool synthase encoding gene is able to produce wine in the same way as the industrial T73 strain except for the quality trait introduced. The Saccharomyces cerevisiae industrial wine strain expressing a plant monoterpene synthase has the potential to alter the monoterpene profile of wine; Clarkia breweri [Herrero 2008]
- 0.0000067 µmol/min/mg (protein represents approximately 10% of the total cellular protein); Fragaria x ananassa [Hernandez 2007]
- 0.0004 µmol/min/mg (purified enzyme); Clarkia breweri [Pichersky 1995]
- 0.013 µmol/min/mg (in the presence of Mg2+, 22% activity in the presence of Mn2+); Actinidia polygama [Chen 2010]
- 0.039 µmol/min/mg (in the presence of Mg2+, 50% activity in the presence of Mn2+); Actinidia arguta [Chen 2010]

Function:
- physiological function (the enzyme exhibits a direct defence response against herbivores like Helicoverpa armigera); Gossypium hirsutum [Huang 2018]

Expression:
- down-regulated (enzyme expression is down-regulated during cold exposure (10 days at 10°C)); Carica papaya [Gomes 2016]

Localisation:
- cytosol; Rosa chinensis [Magnard 2018]

Source tissue:
- floral tissue-specific expression levels of LIS1 and LIS2, overview, no expression in vegetative tissues; Clarkia breweri [Cseke 1998]
- no activity determinable in cultured cell; Vitis vinifera [de Billerbeck 2005]
- the monoterpene is emitted soon after its synthesis; Clarkia breweri [Pichersky 1994]
- tissue specific expression dependent on developmental stage of flowers, no activity in leaves, no expression in sepals; Clarkia breweri [Dudareva 1996]
- anther (expression in flower buds, not in open flowers); Clarkia breweri [Dudareva 1996]
- exocarp (activity occurs during ripening); Vitis vinifera [de Billerbeck 2005]
- filament (expression in days 1-3 of open flowers); Clarkia breweri [Dudareva 1996]
- flower; Clarkia breweri, Actinidia polygama, Lavandula angustifolia [Dudareva 1996, Chen 2010, Lane 2010]
- flower (monoterpenes are produced in unopened buds and in open flowers with a peak at 2-3 days of anthesis); Clarkia breweri [Pichersky 1994]
- flower bud (expression mainly in epidermis); Clarkia breweri [Dudareva 1996]
- fruit; Carica papaya [Gomes 2016]
- fruit (exocarp, activity occurs during ripening); Vitis vinifera [de Billerbeck 2005]
- fruit (ripening, very low levels in green immature fruits, enzyme levels increase during fruit ripening); Cereus peruvianus [Sitrit 2004]
- leaf; Perilla frutescens var. hirtella [Masumoto 2010]
- leaf (adult); Vitis vinifera [de Billerbeck 2005]
- petal; Actinidia arguta, Rosa chinensis [Chen 2010, Magnard 2018]
- petal (high enzyme activity, linalool is emitted); Clarkia breweri [Pichersky 1994]
- petal (highest expression level of LIS2); Clarkia breweri [Cseke 1998]
- petal (of flower buds and open flowers, expression mainly in epidermis); Clarkia breweri [Dudareva 1996]
- pistil (high enzyme activity, linalool is mostly converted to linalool oxide); Clarkia breweri [Pichersky 1994]
- sepal (very low expression level of LIS1); Clarkia breweri [Cseke 1998]
- shoot apex; Picea sitchensis [Byun-McKay 2006]
- stamen; Clarkia breweri [Cseke 1998, Dudareva 1996]
- stamen (high enzyme activity, linalool is mostly converted to linalool oxide); Clarkia breweri [Pichersky 1994]
- stigma; Clarkia breweri [Pichersky 1995]
- stigma (highest expression level of LIS1); Clarkia breweri [Cseke 1998]
- stigma (low enzyme expression); Clarkia concinna [Cseke 1998]
- stigma (of open flowers, high expression level in the secretory zone, between the papillate epidermis and parenchyma cells, converging into the style as a central region of transmitting tissue); Clarkia breweri [Dudareva 1996]
- style; Clarkia breweri [Cseke 1998]
- style (high expression level, in the transmitting tissue but not in the vascular system or the stylar epidermis); Clarkia breweri [Dudareva 1996]
- trichome; Lavandula angustifolia [Lane 2010]

Variants:
- construction of domain swappingmutants between geraniol synthase from Perilla citriodora and linalool synthase from Perilla hirtella. Domains IV-1 and -4 are important for geraniol synthesis, and domains III-b, III-d, and IV-4 for linalool synthesis. The conformation of carbocation intermediates and their electron localization seem different between geraniol and linalool synthases. Five amino acids in domain IV-4 are indispensable for the formation of geraniol and linalool. These residues seem to be responsible for the different spatial arrangement of the amino acid at H524 in the case of geraniol synthase, while N526 is the corresponding residue in linalool synthase; Perilla frutescens var. hirtella [Sato-Masumoto 2014]
- construction of transgenic Petunia hybrida plants from wild-type W115 expressing Clarkia breweri LIS in all tissues with enantio-specific formation of (S)-linalool, which is converted to non-volatile beta-D-glucopyranoside by an endogenous glucosyltransferase, in leaves, sepals, corolla, stem, and ovary, but not in nectaris, roots, pollen, and style, plants show also increased alpha-terpineol levels; Clarkia breweri [Luecker 2001]
- construction of transgenic tomato plants using the Agrobacterium tumefaciens transfection system, enzyme expression under control of a tomato-late-ripening-specific E8 promoter leads to accumulation of S-linalool and 8-hydroxylinalool in ripening fruits, volatile profiles of wild-type Lycopersicon esculentum plants and transgenic plants expressing LIS; Clarkia breweri [Lewinsohn 2001]

Subunits:
- the enzyme contains the conserved DDXXD motif; Clarkia concinna, Clarkia breweri [Cseke 1998, Dudareva 1996]
- x * 65000, SDS-PAGE; Actinidia arguta, Actinidia polygama [Chen 2010]
- homodimer (x-ray crystallography); Streptomyces clavuligerus [Karuppiah 2017]
- monomer (1 * 79000, SDS-PAGE); Clarkia breweri [Pichersky 1995]

Molecular weight:
- 53000 Da (gel filtration); Cereus peruvianus [Sitrit 2004]
- 54000 Da (determined by SDS-PAGE); Fragaria x ananassa [Hernandez 2007]
- 59200 Da (predicted molecular mass); Fragaria x ananassa [Hernandez 2007]
- 65000 Da (x * 65000, SDS-PAGE); Actinidia arguta, Actinidia polygama [Chen 2010]
- 73000 Da (gel filtration); Clarkia breweri [Pichersky 1995]
- 79000 Da (1 * 79000, SDS-PAGE); Clarkia breweri [Pichersky 1995]

pH optimum:
- 6.6 (small scale assay at); Cereus peruvianus [Sitrit 2004]
- 6.9 (large scale assay at); Cereus peruvianus [Sitrit 2004]
- 7 (activity assay); Fragaria x ananassa [Hernandez 2007]
- 7.2 (assay at, recombinant enzyme); Clarkia breweri [Luecker 2001]
- 7.4 (broad optimum); Clarkia breweri [Pichersky 1995]
- 7.8 (assay at); Clarkia breweri [Pichersky 1994]

pH range:
- 6.4-8.4 (80% of maximal activity within this range); Clarkia breweri [Pichersky 1995]

Temperature optimum:
- 20 °C (assay at); Clarkia breweri [Pichersky 1995]
- 30 °C (activity assay); Fragaria x ananassa [Hernandez 2007]
- 30 °C (assay at, recombinant enzyme); Clarkia breweri [Luecker 2001]
- 30 °C (small scale assay at); Cereus peruvianus [Sitrit 2004]
- 34 °C (large scale assay at); Cereus peruvianus [Sitrit 2004]

Stability:
- DTT is required for enzyme stability, in absence of DTT the purified enzyme loses 95% of its activity within 2 h at 4°C; Clarkia breweri [Pichersky 1995]
- hexane and pentane stabilize the enzyme; Clarkia breweri [Pichersky 1995]

Crystal structure:
- vapor diffusion method, using 40% v/v glycerol and 20% w/v PEG 4000; Streptomyces clavuligerus [Karuppiah 2017]

Cloning:
- cDNA from strawberry with plastid targeting and a synthetic intron is placed under the control of the wound inducible proteinase inhibitor 2 (PI2) promoter from potato. The construct is transformed to Arabidopsis thaliana ecotype Columbia 0; Fragaria sp. [Yang 2008]
- cloning in a binary vector for introduction into Agrobacterium tumefaciens strain LBA4404; Clarkia breweri [Lewinsohn 2001]
- Escherichia coli strain DH5alpha is used as the strain for cloning experiments and plasmid amplification. Saccharomyces cerevisiae wine strain T73-4 is used for functional expression of plasmids bearing the expression cassette.; Clarkia breweri [Herrero 2008]
- expressed in Escherichia coli ArcticExpress (DE3) cells; Streptomyces clavuligerus [Karuppiah 2017]
- expressed in Saccharomyces cerevisiae; Actinidia arguta [Deng 2016]
- functional expression in transgenic Petunia hybrida plants; Clarkia breweri [Luecker 2001]
- gene LIS2, partial genomic library construction, DNA sequence determination and analysis, promoter sequence analysis, gene structure; Clarkia breweri [Cseke 1998]
- His-tagged version expressed in Escherichia coli; Perilla frutescens var. hirtella [Masumoto 2010]
- into the pNZ8150 vector for expression in Lactococcus lactis; Fragaria x ananassa [Hernandez 2007]
- isoform TPS12 is expressed in Nicotiana tabacum; Gossypium hirsutum [Huang 2018]
- partial genomic library construction, DNA sequence determination and analysis, gene structure; Oenothera californica subsp. arizonica [Cseke 1998]
- partial genomic library construction, DNA sequence determination and analysis, promoter sequence analysis, gene structure; Clarkia concinna [Cseke 1998]
- partial protein sequencing and cDNA library construction, DNA and amino acid determination and analysis; Clarkia breweri [Dudareva 1996]
- transient expression in Nicotiana benthamiana, His-tagged version expressed in Escherichia coli; Actinidia arguta, Actinidia polygama [Chen 2010]

Purification:
- HisTrap column chromatography and Superdex S75 gel filtration; Streptomyces clavuligerus [Karuppiah 2017]
- native enzyme 26fold from stigmata of freshly opened flowers by anion exchange and hydroxyapatite chromatography to over 95% purity; Clarkia breweri [Pichersky 1995]
- Ni2+ affinity chromatography, gel filtration; Actinidia arguta, Actinidia polygama [Chen 2010]
- partially from fruits by anion exchange chromatography; Cereus peruvianus [Sitrit 2004]

Application:
- agriculture (putative relevance for the engineering of indirect plant defence); Fragaria sp. [Yang 2008]
- biotechnology (biotechnological potential of the engineered wine yeast to modify the sensorial qualities of wine); Clarkia breweri [Herrero 2008]
- biotechnology (the enzyme can be used to modify the flavor/nuritional value of vegetables, e.g. tomato fruits, by enzyme expression in transgenic plants); Clarkia breweri [Lewinsohn 2001]
- nutrition (the enzyme can be used to modify the flavor/nuritional value of vegetables, e.g. tomato fruits, by enzyme expression in transgenic plants); Clarkia breweri [Lewinsohn 2001]

Names used:
- the enzyme belongs to the family of isoprenoid synthases; Clarkia breweri, Clarkia concinna, Oenothera californica subsp. arizonica [Cseke 1998]
- (+)-(3S)-linalool nerolidol synthase; Rosa chinensis [Magnard 2018]
- (-)-linalool synthase; Picea sitchensis [Byun-McKay 2006]
- (S)-linalool synthase; Actinidia arguta, Actinidia polygama [Chen 2010, Deng 2016]
- bLINS; Streptomyces clavuligerus [Karuppiah 2017]
- FaNES; Fragaria x ananassa [Hernandez 2007]
- LIN-NERS1; Rosa chinensis [Magnard 2018]
- LIN-NERS2; Rosa chinensis [Magnard 2018]
- linalool synthase; Clarkia breweri, Fragaria sp., Perilla frutescens var. hirtella, Lavandula angustifolia, Streptomyces clavuligerus, Carica papaya, Actinidia arguta, Gossypium hirsutum [Pichersky 1994, Lewinsohn 2001, Yang 2008, Herrero 2008, Masumoto 2010, Lane 2010, Karuppiah 2017, Gomes 2016, Deng 2016, Huang 2018]
- linalool/nerolidol synthase; Fragaria x ananassa [Hernandez 2007]
- LIS; Clarkia breweri, Oenothera californica subsp. arizonica, Vitis vinifera, Fragaria sp., Carica papaya, Actinidia arguta [Pichersky 1995, Cseke 1998, Dudareva 1996, Luecker 2001, Pichersky 1994, Lewinsohn 2001, de Billerbeck 2005, Yang 2008, Herrero 2008, Gomes 2016, Deng 2016]
- LIS1; Clarkia breweri, Clarkia concinna [Cseke 1998]
- LIS2; Clarkia breweri [Cseke 1998]
- LS1; Actinidia arguta [Deng 2016]
- S-linalool synthase; Fragaria x ananassa, Picea sitchensis, Clarkia breweri [Hernandez 2007, Byun-McKay 2006, Herrero 2008]
- S-LIS; Vitis vinifera [de Billerbeck 2005]
- Tps-5073L4; Perilla frutescens var. hirtella [Sato-Masumoto 2014]
- TPS12 (isoform); Gossypium hirsutum [Huang 2018]
- TPS14 (isoform); Gossypium hirsutum [Huang 2018]
- TPS4 (isoform); Gossypium hirsutum [Huang 2018]

References:
[Pichersky 1995] Pichersky, E.; Lewinsohn, E.; Croteau, R. Purification and characterization of S-linalool synthase, an enzyme involved in the production of floral scent in Clarkia breweri (1995), Arch. Biochem. Biophys., 316, 803-807.
[Cseke 1998] Cseke, L.; Dudareva, N.; Pichersky, E. Structure and evolution of linalool synthase (1998), Mol. Biol. Evol., 15, 1491-1498.
[Dudareva 1996] Dudareva, N.; Cseke, L.; Blanc, V.M.; Pichersky, E. Evolution of floral scent in Clarkia: novel patterns of S-linalool synthase gene expression in the C. breweri flower (1996), Plant Cell, 8, 1137-1148.
[Luecker 2001] Luecker, J.; Bouwmeester, H.J.; Schwab, W.; Blaas, J.; van der Plas, L.H.; Verhoeven, H.A. Expression of Clarkia S-linalool synthase in transgenic petunia plants results in the accumulation of S-linalyl-beta-D-glucopyranoside (2001), Plant J., 27, 315-324.
[Pichersky 1994] Pichersky, E.; Raguso, R.A.; Lewinsohn, E.; Croteau, R. Floral scent production in Clarkia (Onagraceae). I. Localization and developmental modulation of monoterpene emission and linalool synthase activity.55 (1994), Plant Physiol., 106, 1533-1540.
[Lewinsohn 2001] Lewinsohn, E.; Schalechet, F.; Wilkinson, J.; Matsui, K.; Tadmor, Y.; Nam, K.H.; Amar, O.; Lastochkin, E.; Larkov, O.; Ravid, U.; Hiatt, W.; Gepstein, S.; Pichersky, E. Enhanced levels of the aroma and flavor compound S-linalool by metabolic engineering of the terpenoid pathway in tomato fruits (2001), Plant Physiol., 127, 1256-1265.
[Sitrit 2004] Sitrit, Y.; Ninio, R.; Bar, E.; Golan, E.; Larkov, O.; Ravid, U.; Lewinsohn, E. S-Linalool synthase activity in developing fruit of the columnar cactus koubo [Cereus peruvianus (L.) Miller] (2004), Plant Sci., 167, 1257-1262.
[de Billerbeck 2005] de Billerbeck, G.M.; Cozzolino, F.; Ambid, C. Evidence of the presence of (S)-linalool and of (S)-linalool synthase activity in Vitis vinifera L., cv. Muscat de Frontignan (2005), Spec. Publ. -R. Soc. Chem., 300, 271-277.
[Hernandez 2007] Hernandez, I.; Molenaar, D.; Beekwilder, J.; Bouwmeester, H.; van Hylckama Vlieg, J.E. Expression of plant flavor genes in Lactococcus lactis (2007), Appl. Environ. Microbiol., 73, 1544-1552.
[Byun-McKay 2006] Byun-McKay, A.; Godard, K.A.; Toudefallah, M.; Martin, D.M.; Alfaro, R.; King, J.; Bohlmann, J.; Plant, A.L. Wound-induced terpene synthase gene expression in Sitka spruce that exhibit resistance or susceptibility to attack by the white pine weevil (2006), Plant Physiol., 140, 1009-1021.
[Yang 2008] Yang, L.; Mercke, P.; van Loon, J.J.; Fang, Z.; Dicke, M.; Jongsma, M.A. Expression in Arabidopsis of a strawberry linalool synthase gene under the control of the inducible potato PI2 promoter (2008), Agric. Sci. China, 7, 521-534.
[Herrero 2008] Herrero, O.; Ramon, D.; Orejas, M. Engineering the Saccharomyces cerevisiae isoprenoid pathway for de novo production of aromatic monoterpenes in wine (2008), Metab. Eng., 10, 78-86.
[Chen 2010] Chen, X.; Yauk, Y.; Nieuwenhuizen, N.; Matich, A.; Wang, M.; Perez, R.; Atkinson, R.; Beuning, L. Characterisation of an (S)-linalool synthase from kiwifruit (Actinidia arguta) that catalyses the first committed step in the production of floral lilac compounds (2010), Funct. Plant Biol., 37, 232-243.
[Masumoto 2010] Masumoto, N.; Korin, M.; Ito, M. Geraniol and linalool synthases from wild species of perilla (2010), Phytochemistry, 71, 1068-1075.
[Lane 2010] Lane, A.; Boecklemann, A.; Woronuk, G.N.; Sarker, L.; Mahmoud, S.S. A genomics resource for investigating regulation of essential oil production in Lavandula angustifolia (2010), Planta, 231, 835-845.
[Sato-Masumoto 2014] Sato-Masumoto, N.; Ito, M. A domain swapping approach to elucidate differential regiospecific hydroxylation by geraniol and linalool synthases from perilla (2014), Phytochemistry, 102, 46-54.
[Karuppiah 2017] Karuppiah, V.; Ranaghan, K.E.; Leferink, N.G.H.; Johannissen, L.O.; Shanmugam, M.; Ni Cheallaigh, A.; Bennett, N.J.; Kearsey, L.J.; Takano, E.; Gardiner, J.M.; van der Kamp, M.W.; Hay, S.; Mulholland, A.J.; Leys, D.; Scrutton, N.S. Structural basis of catalysis in the bacterial monoterpene synthases linalool synthase and 1,8-cineole synthase (2017), ACS Catal., 7, 6268-6282 .
[Gomes 2016] Gomes, B.L.; Fabi, J.P.; Purgatto, E. Cold storage affects the volatile profile and expression of a putative linalool synthase of papaya fruit (2016), Food Res. Int., 89, 654-660 .
[Deng 2016] Deng, Y.; Sun, M.; Xu, S.; Zhou, J. Enhanced (S)-linalool production by fusion expression of farnesyl diphosphate synthase and linalool synthase in Saccharomyces cerevisiae (2016), J. Appl. Microbiol., 121, 187-195 .
[Huang 2018] Huang, X.Z.; Xiao, Y.T.; Koellner, T.G.; Jing, W.X.; Kou, J.F.; Chen, J.Y.; Liu, D.F.; Gu, S.H.; Wu, J.X.; Zhang, Y.J.; Guo, Y.Y. The terpene synthase gene family in Gossypium hirsutum harbors a linalool synthase GhTPS12 implicated in direct defence responses against herbivores (2018), Plant Cell Environ., 41, 261-274 .
[Magnard 2018] Magnard, J.L.; Bony, A.R.; Bettini, F.; Campanaro, A.; Blerot, B.; Baudino, S.; Jullien, F. Linalool and linalool nerolidol synthases in roses, several genes for little scent (2018), Plant Physiol. Biochem., 127, 74-87 .